Pathway figure: A diagram to show the organization of a hypothesized lipogenic metabolon
Paper: First evidence for a multienzyme complex of lipid biosynthesis pathway enzymes in Cunninghamella bainieri. Shuwahida Shuib, et al. Sci Rep. 2018;8:3077. PMC5814418, Figure 1

Caption: A diagram to show the organization of a hypothesized lipogenic metabolon. The flux of carbon from the mitochondrion, via citrate efflux and acetyl-CoA formation in the cytosol, then into fatty acids and finally into long chain PUFAs (LCPUFA) occurring in the membranes of the endoplasmic reticulum, is shown by the continuous lines. The system uses pyruvate (from glycolysis) as the provider of intramitochondrial acetyl-CoA and for citric acid production as is shown in Fig. 1 but which is not repeated here for clarity. OAA: oxaloacetate; AC-CoA: acetyl-CoA; Mal-CoA: malonyl-CoA; FAS: fatty acid synthase; ACL: ATP: citrate lyase; ACC: acetyl-CoA carboxylase; CMT: citrate/malate translocase; ME: malic enzyme; PC: pyruvate carboxylase; MDH: malate dehydrogenase. For sake of clarity, and in the absence of being able to depict the model in 3 dimensions, it should be noted that, although MDH is depicted in two locations, it is in fact the same protein. The ‘yellow’ enzymes form the citrate/malate cycle while the ‘purple’ enzymes represent the cytosolic “transhydrogenase cycle”.
